Pathway: L-arginine degradation via ADI pathway
Organism: Dichelobacter nodosus (strain VCS1703A)

Class: Amino-acid degradation

Sub-pathway: carbamoyl phosphate from L-arginine
Step 1 of 2: Arginine deiminase, gene arcA (DNO_1075), UniProt A5EXR1, EC 3.5.3.6
  L-arginine + H2O = L-citrulline + NH4(+) [RHEA:19597]
  Location: Cytoplasm
  Evidence for the pathway: by sequence model
